Pathway figure: Immune complex formation and signalling by FERONIA, a busy goddess in plant–microbe interactions
Paper: Regulation of immune complex formation and signalling by FERONIA, a busy goddess in plant–microbe interactions. Zhikun Duan, et al. Mol Plant Pathol. 2022 Nov;23(11):1695-1700. PMC9562586, F1
Text mining of the figure suggests these Homo sapiens genes: FER, NPR1, MAPK1, MAPK3, MAPK11, MAPK12, MAPK13, MAPK14, MAPK8, MAPK9, MAPK10, MBTPS1, RIPK1, RIPK2, DNAH5, PCBD1, DNAI1, DNAAF3

Caption: Various functions of FER in controlling the ligand‐induced immune response. The bacterial flagellin (flg22) and elongation factor Tu (elf18) trigger the formation of FLS2‐BAK1 and EFR‐BAK1 immune complex, further activating downstream immune responses, such as Ca2+ oscillations, NADPH oxidase‐induced oxidative burst, and mitogen‐activated protein kinase cascades. FER destabilizes the FLS2–BAK1 and EFR–BAK1 immune complex by interacting with RALF23‐LLGs, thereby modulating the plant immune response. FER also interacts with RIPK and phosphorylates it, thus regulating the activity of AHA2 and affecting the pH. F‐RALF and M‐RALFs peptides secreted by Fusarium oxysporium or nematodes can also bind FER and hijack the FER‐RALF pathway. In Valsa canker resistance, FER interacts with a hypersensitive reaction (HR)‐induced protein HIR1 and disrupts HIR self‐interaction. The FER–HIR complex compromises resistance by altering the salicylic acid (SA) level, suppressing polyphenol accumulation and blocking the HIR1‐mediated HR. ET, ethylene; JA, jasmonic acid; PCD, programmed cell death; ROS, reactive oxygen species; SA, salicylic acid; TF, transcription factor.
